Complex: AKT3-PDE3B complex
Species: Homo sapiens
Database: CORUM
Description: PDE3B, one of several enzymes which hydrolyze cAMP and cGMP, is expressed in cells of importance for the regulation of energy homeostasis, including adipocytes, hepatocytes, hypothalamic cells and beta cells. It has been shown, using PDE3 inhibitors and gene targeting approaches in cells and animals, that altered levels of PDE3B result in a number of changes in the regulation of glucose and lipid metabolism and in overall energy homeostasis (PMID: 22001403). PDE3B was found to interact with AKT3 (PMID: 33961781). Akt3 regulates mitochondrial content in endothelial cells through the inhibition of PGC-1alpha/PPARGC1A nuclear localization and is also required for angiogenesis (PMID: 33087445).
Functions: 3',5'-cGMP-inhibited cyclic-nucleotide phosphodiesterase activity; energy homeostasis; protein serine/threonine kinase binding
Drugs: Cilostazol (Pletal), a drug for relief of symptoms of intermittent claudication, potently inhibits cyclic nucleotide phosphodiesterase type 3 (PDE3) and moderately inhibits adenosine uptake. It elevates extracellular adenosine concentration, by inhibiting adenosine uptake, and combines with PDE3 inhibition to augment inhibition of platelet aggregation and vasodilation while attenuating positive chronotropic and inotropic effects on the heart. In the presence of exogenous adenosine, the combination of cilostazol and dipyridamole synergistically increased intra-platelet cAMP. In whole blood, cilostazol and dipyridamole synergistically inhibited collagen- and ADP-induced platelet aggregation in vitro (PMID: 15243309). The activities of PDE1C, 3A, and 3B were directly inhibited by amlexanox (PMID: 32504661).
Cell line: HCT116 cells
Purification: far western blotting; mass spectrometry studies of complexes; flag tag
Reference: PMID 33961781

Subunits (2):
- PDE3B (phosphodiesterase 3B): cGMP-inhibited 3',5'-cyclic phosphodiesterase 3B
- AKT3 (AKT serine/threonine kinase 3): RAC-gamma serine/threonine-protein kinase
